Hydrogen Peroxide
Oryctolagus cuniculus, Comparative Toxicogenomics Database, MeSH D006861

Hydrogen Peroxide results in increased expression of mRNA:
- AQP1, AQP3, CASP1, CASP3, IL1B, NLRP3, TNF (PMID 37987213)
- CAT (PMID 10946007)

Hydrogen Peroxide results in increased expression of protein:
- ADAMTS17, ADAMTS2, ADAMTS8, AQP1, BAX, MMP13 (PMID 37987213)
- CDKN1A (PMID 31276434)

Hydrogen Peroxide results in decreased expression of protein:
- BCL2 (PMID 37987213)
- SIRT1 (PMID 31276434)

Hydrogen Peroxide results in increased cleavage of protein:
- CASP3 (PMID 37987213)

Hydrogen Peroxide results in decreased phosphorylation of protein:
- PRKACA (PMID 37987213)

Hydrogen Peroxide results in increased acetylation of protein:
- TP53 (PMID 31276434)

Interactions in context:
- anethole inhibits the reaction [Hydrogen Peroxide results in increased expression of ADAMTS17 protein] (PMID 37987213)
- anethole inhibits the reaction [Hydrogen Peroxide results in increased expression of ADAMTS2 protein] (PMID 37987213)
- anethole inhibits the reaction [Hydrogen Peroxide results in increased expression of AQP1 mRNA] (PMID 37987213)
- anethole inhibits the reaction [Hydrogen Peroxide results in increased expression of AQP1 protein] (PMID 37987213)
- AQP1 protein promotes the reaction [Hydrogen Peroxide results in decreased phosphorylation of PRKACA protein] (PMID 37987213)
- anethole inhibits the reaction [Hydrogen Peroxide results in increased expression of AQP3 mRNA] (PMID 37987213)
- anethole inhibits the reaction [Hydrogen Peroxide results in increased expression of BAX protein] (PMID 37987213)
- anethole inhibits the reaction [Hydrogen Peroxide results in decreased expression of BCL2 protein] (PMID 37987213)
- anethole inhibits the reaction [Hydrogen Peroxide results in increased expression of CASP1 mRNA] (PMID 37987213)
- anethole inhibits the reaction [Hydrogen Peroxide results in increased cleavage of CASP3 protein] (PMID 37987213)
- Hydrogen Peroxide results in increased expression of and results in increased activity of CAT protein (PMID 10946007)
- N-(oxo-5,6-dihydrophenanthridin-2-yl)-N,N-dimethylacetamide hydrochloride inhibits the reaction [Hydrogen Peroxide results in increased expression of CDKN1A protein] (PMID 31276434)
- SIRT1 protein promotes the reaction [N-(oxo-5,6-dihydrophenanthridin-2-yl)-N,N-dimethylacetamide hydrochloride inhibits the reaction [Hydrogen Peroxide results in increased expression of CDKN1A protein]] (PMID 31276434)
- Hydrogen Peroxide results in decreased activity of [GAPDH protein binds to GAPDH protein binds to GAPDH protein binds to GAPDH protein] (PMID 10403526)
- [sodium arsenite co-treated with Dithiothreitol] inhibits the reaction [Hydrogen Peroxide results in decreased activity of [GAPDH protein binds to GAPDH protein binds to GAPDH protein binds to GAPDH protein]] (PMID 10403526)
- anethole inhibits the reaction [Hydrogen Peroxide results in increased expression of IL1B mRNA] (PMID 37987213)
- LPCAT2 protein affects the metabolism of Hydrogen Peroxide (PMID 20616304)
- anethole inhibits the reaction [Hydrogen Peroxide results in increased expression of MMP13 protein] (PMID 37987213)
- Acetylcysteine inhibits the reaction [Hydrogen Peroxide results in decreased phosphorylation of PRKACA protein] (PMID 37987213)
- anethole inhibits the reaction [Hydrogen Peroxide results in decreased phosphorylation of PRKACA protein] (PMID 37987213)
- SIRT1 protein promotes the reaction [N-(oxo-5,6-dihydrophenanthridin-2-yl)-N,N-dimethylacetamide hydrochloride inhibits the reaction [Hydrogen Peroxide results in increased acetylation of TP53 protein]] (PMID 31276434)
- TAC1 protein affects the metabolism of Hydrogen Peroxide (PMID 20616304)
- anethole inhibits the reaction [Hydrogen Peroxide results in increased expression of TNF mRNA] (PMID 37987213)
- N-(oxo-5,6-dihydrophenanthridin-2-yl)-N,N-dimethylacetamide hydrochloride inhibits the reaction [Hydrogen Peroxide results in increased acetylation of TP53 protein] (PMID 31276434)

Effects on cell and tissue processes:
- [[Oxygen co-treated with Ozone] affects detection of oxidative stress] which results in increased abundance of Hydrogen Peroxide, in Blood (PMID 20017603)
- [[Cadmium Chloride results in increased abundance of Cadmium] which affects hydrogen peroxide metabolic process] which results in increased abundance of Hydrogen Peroxide, in Brain (PMID 34252479)
- Hydrogen Peroxide results in increased negative regulation of cell migration, in Endothelial Progenitor Cells, Cells, Cultured (PMID 31276434)
- N-(oxo-5,6-dihydrophenanthridin-2-yl)-N,N-dimethylacetamide hydrochloride inhibits the reaction [Hydrogen Peroxide results in increased negative regulation of cell migration], in Endothelial Progenitor Cells, Cells, Cultured (PMID 31276434)
- SIRT1 protein promotes the reaction [N-(oxo-5,6-dihydrophenanthridin-2-yl)-N,N-dimethylacetamide hydrochloride inhibits the reaction [Hydrogen Peroxide results in increased negative regulation of cell migration]], in Endothelial Progenitor Cells, Cells, Cultured (PMID 31276434)
- Hydrogen Peroxide results in increased negative regulation of cell population proliferation, in Endothelial Progenitor Cells, Cells, Cultured (PMID 31276434)
- N-(oxo-5,6-dihydrophenanthridin-2-yl)-N,N-dimethylacetamide hydrochloride inhibits the reaction [Hydrogen Peroxide results in increased negative regulation of cell population proliferation], in Endothelial Progenitor Cells, Cells, Cultured (PMID 31276434)
- SIRT1 protein promotes the reaction [N-(oxo-5,6-dihydrophenanthridin-2-yl)-N,N-dimethylacetamide hydrochloride inhibits the reaction [Hydrogen Peroxide results in increased negative regulation of cell population proliferation]], in Endothelial Progenitor Cells, Cells, Cultured (PMID 31276434)
- Hydrogen Peroxide results in increased negative regulation of endothelial tube morphogenesis, in Endothelial Progenitor Cells, Cells, Cultured (PMID 31276434)
- N-(oxo-5,6-dihydrophenanthridin-2-yl)-N,N-dimethylacetamide hydrochloride inhibits the reaction [Hydrogen Peroxide results in increased negative regulation of endothelial tube morphogenesis], in Endothelial Progenitor Cells, Cells, Cultured (PMID 31276434)
- SIRT1 protein promotes the reaction [N-(oxo-5,6-dihydrophenanthridin-2-yl)-N,N-dimethylacetamide hydrochloride inhibits the reaction [Hydrogen Peroxide results in increased negative regulation of endothelial tube morphogenesis]], in Endothelial Progenitor Cells, Cells, Cultured (PMID 31276434)
- Hydrogen Peroxide results in increased oxidative stress-induced premature senescence, in Endothelial Progenitor Cells, Cells, Cultured (PMID 31276434)
- anethole inhibits the reaction [Hydrogen Peroxide results in increased positive regulation of apoptotic process], in Knee Joint, Synovial Membrane, Synoviocytes, Cell Line (PMID 37987213)
- Hydrogen Peroxide results in increased positive regulation of apoptotic process, in Knee Joint, Synovial Membrane, Synoviocytes, Cell Line (PMID 37987213)
- anethole inhibits the reaction [Hydrogen Peroxide results in increased positive regulation of inflammatory response], in Knee Joint, Synovial Membrane, Synoviocytes, Cell Line (PMID 37987213)
- Hydrogen Peroxide results in increased positive regulation of inflammatory response, in Knee Joint, Synovial Membrane, Synoviocytes, Cell Line (PMID 37987213)
- Hydrogen Peroxide results in increased positive regulation of NAD metabolic process, in Endothelial Progenitor Cells, Cells, Cultured (PMID 31276434)
- [Hydrogen Peroxide results in increased positive regulation of NAD metabolic process] which results in increased abundance of NAD, in Endothelial Progenitor Cells, Cells, Cultured (PMID 31276434)
- N-(oxo-5,6-dihydrophenanthridin-2-yl)-N,N-dimethylacetamide hydrochloride inhibits the reaction [Hydrogen Peroxide results in increased positive regulation of NAD metabolic process], in Endothelial Progenitor Cells, Cells, Cultured (PMID 31276434)
- N-(oxo-5,6-dihydrophenanthridin-2-yl)-N,N-dimethylacetamide hydrochloride inhibits the reaction [[Hydrogen Peroxide results in increased positive regulation of NAD metabolic process] which results in decreased abundance of NAD], in Endothelial Progenitor Cells, Cells, Cultured (PMID 31276434)
- anethole inhibits the reaction [Hydrogen Peroxide results in increased positive regulation of reactive oxygen species biosynthetic process], in Knee Joint, Synovial Membrane, Synoviocytes, Cell Line (PMID 37987213)
- AQP1 protein inhibits the reaction [anethole inhibits the reaction [Hydrogen Peroxide results in increased positive regulation of reactive oxygen species biosynthetic process]], in Knee Joint, Synovial Membrane, Synoviocytes, Cell Line (PMID 37987213)
- Hydrogen Peroxide results in increased positive regulation of reactive oxygen species biosynthetic process, in Endothelial Progenitor Cells, Cells, Cultured (PMID 31276434)
- Hydrogen Peroxide results in increased protein poly-ADP-ribosylation, in Endothelial Progenitor Cells, Cells, Cultured (PMID 31276434)
- N-(oxo-5,6-dihydrophenanthridin-2-yl)-N,N-dimethylacetamide hydrochloride inhibits the reaction [Hydrogen Peroxide results in increased protein poly-ADP-ribosylation], in Endothelial Progenitor Cells, Cells, Cultured (PMID 31276434)
